ATP8B3-CDC50A P4-ATPase complex
Type: complex
Organism: Homo sapiens
Identifier: SIGNOR-C674
Members: ATP8B3, TMEM30A

Curated causal relations that act on it:
ATP8B3 (Phospholipid-transporting ATPase IK) is a component of ATP8B3-CDC50A P4-ATPase complex (complex).
  Evidence (PMID 30509129; Homo sapiens): P4-ATPases, a subfamily of the P-type ATPase super-family, are conserved in all eukaryotes (Table 1) (33, 34). P4-ATPases form heteromeric complexes with members of the CDC50 protein family. CDC50 proteins are reminiscent of the β-subunit of oligomeric P2C-ATPases such as Na+/K+ and H+/K+ pumps, another subfamily of the P-type ATPase superfamily (Fig. 1) (18, 35–38). Most human P4-ATPases form heterodimers with CDC50 proteins, which contain 2 transmembrane (TM) segments and a glycosylated exoplasmic domain (Fig. 1) (25, 29, 37, 39–41). Mammalian CDC50A and CDC50B seem to be expressed in many tissues, whereas CDC50C is specifically expressed in spermatocytes and spermatids

TMEM30A (Cell cycle control protein 50A) is a component of ATP8B3-CDC50A P4-ATPase complex (complex).
  Evidence (PMID 30509129; Homo sapiens): P4-ATPases, a subfamily of the P-type ATPase super-family, are conserved in all eukaryotes (Table 1) (33, 34). P4-ATPases form heteromeric complexes with members of the CDC50 protein family. CDC50 proteins are reminiscent of the β-subunit of oligomeric P2C-ATPases such as Na+/K+ and H+/K+ pumps, another subfamily of the P-type ATPase superfamily (Fig. 1) (18, 35–38). Most human P4-ATPases form heterodimers with CDC50 proteins, which contain 2 transmembrane (TM) segments and a glycosylated exoplasmic domain (Fig. 1) (25, 29, 37, 39–41). Mammalian CDC50A and CDC50B seem to be expressed in many tissues, whereas CDC50C is specifically expressed in spermatocytes and spermatids